Relations of Homo sapiens SNORD73B in Comparative Toxicogenomics Database, through Pathway Commons

SNORD73B is affected by sodium fluoride [PMID 26339601].